The Prokaryotic 4 TMS Protein (PrP4) Family (TC 9.B.298)
========================================================

Transporter Classification Database family. Class 9: Incompletely Characterized Transport Systems; subclass 9.B: Putative transport proteins.

The Prokaryotic 4 TMS Protein (PrP4) Family

The PrP4 family consists of small (<200 aas) proteins with 4 TMSs in a 1 + 3 TMS arrangement.